Organism: Mus musculus
Source: miRTarBase
Content: experimentally tested microRNA to target interactions; genes are those of the organism named

Weak evidence from HITS-CLIP, PMID 21258322 (2):
- Ankub1 (ankyrin repeat and ubiquitin domain containing 1)
- Tmprss3 (transmembrane protease, serine 3)

Weak evidence from HITS-CLIP, PMID 23142080 (1):
- Elovl5 (ELOVL fatty acid elongase 5)

Weak evidence from HITS-CLIP, PMID 25083871 (3):
Fam91a1 Tnrc6c Zfp608

microRNA: mmu-miR-190b-5p
